Reaction class: C4a-C8x:O4a+*-*+N4y:N1b-N5x; N1b-N4y:C5a+*+*-*+C1a+C8x:C8y-C8y; N1b-N5x:*-*:C4a+C8y-C8x+C8y
KEGG reaction class RC02961 (atom-type changes at the reaction centre, the different atoms and the matched atoms)

[Substrate-product pairs]
  1,7-Dimethylxanthine / 5-Acetylamino-6-formylamino-3-methyluracil

[Reactions]
  1,7-Dimethylxanthine <=> 5-Acetylamino-6-formylamino-3-methyluracil (R07940)
